barrierpepsin
EC 3.4.23.35
Class: Hydrolases > Acting on peptide bonds (peptidases) > Aspartic endopeptidases
Also called: barrier proteinase; Bar proteinase

## Reaction
Selective cleavage of -Leu6!Lys- bond in the pheromone alpha-mating factor

## Comment
A secreted endopeptidase known from baker's yeast (Saccharomyces cerevisiae). In peptidase family A1 (pepsin A family)

## Orthologs
barrierpepsin (BAR1, K01383): budding yeast BAR1

## History
EC 3.4.23.35 created 1993

## References
MacKay VL et al. The Saccharomyces cerevisiae BAR1 gene encodes an exported protein with homology to pepsin. Proc Natl Acad Sci U S A 85:55-9 (1988) PMID:3124102
MacKay VL et al. Characterization of the Bar proteinase, an extracellular enzyme from the yeast Saccharomyces cerevisiae. Adv Exp Med Biol 306:161-72 (1991) PMID:1812704
